Data on one enzyme class from the literature (BRENDA) (part 1 of 5)
Reaction and mechanism in Leptoxyphium fumago: RH + chloride + H2O2 = RCl + 2 H2O (mechanism) [Dunford 1987]; RH + chloride + H2O2 = RCl + 2 H2O (substrate specificity and reaction mechanism, overview. Relative favorability of catalytic epoxidation and allylic hydroxylation of olefins, a type of alkene oxidation selectivity. The selectivity for epoxidation versus can be rationalized in terms of the proximal pocket's modulation of the thiolate's electron push and consequent influence on the heme redox potential and the basicity of the trans ligand) [Chatfield 2018]
Natural substrates and products in Leptoxyphium fumago: transformation of aromatic pollutants into chlorinated derivatives by microbial enzymes may occur in polluted sites. This biocatalytic process should be considered because the toxicity and environmental impact of aromatic compounds may be increased [Vazquez-Duhalt 2001]; 2,3,5,6-tetrachlorophenol + Cl- + H2O2 -> pentachlorophenol + H2O [Diaz-Diaz 2010]; 2,4-dichlorophenol + Cl- + H2O2 -> ? [Diaz-Diaz 2010]; 4-chlorophenol + Cl- + H2O2 -> ? [Diaz-Diaz 2010]; 4-fluorophenol + Cl- + H2O2 -> ? [Diaz-Diaz 2010]; pentachlorophenol + Cl- + H2O2 -> ? [Diaz-Diaz 2010]; RH + chloride + H2O2 -> RCl + H2O [Morozov 2012]; RH + chloride + H2O2 -> RCl + 2 H2O [Garcia-Embid 2018, Gao 2019, Chen 2018, Thiel 2018, Ghorbani Sangoli 2020, Chatfield 2018, Undiano 2021]; the immobilized enzyme CPO catalyzes degradation of mesotrione (2-[(4-methylsulfonyl)-2-nitrobenzoyl]cyclohexan-1,3-dione) in wastewater [Zhu 2021]; monochlorodimedon + chloride + H2O2 -> dichlorodimedon + 2 H2O [Wang 2019]; 2-chlorodimedone + chloride + H2O2 -> 1,1-dimethyl-4,4-dichloro-3,5-cyclohexanedione + 2 H2O (model substrate monochlorodimedone) [Chen 2018]; production of polyhalogenated carbazoles (PHCs) from halogenation of carbazole in the presence of bromide and/or chloride under the catalysis of chloroperoxidase (CPO) isolated from the marine fungus Caldariomyces fumago, see also EC 1.11.1.18. A total of 25 congeners including mono-to tetra-substituted chlorinated, brominated, and mixed halogenated carbazoles (with substitution patterns of -BrCl, -BrCl2, -BrCl3, -Br2Cl, -Br2Cl2, and -Br3Cl) are produced from the reactions under various conditions. The PHC product profiles are apparently dependent on the halide concentrations. In the CPO-mediated chlorination of carbazole, 3-mono- and 3,6-dichlorocarbazoles predominated in the formation products. In addition to the less abundant mixed halogenated carbazoles (-Br2Cl), 1,3,6-tri- and 1,3,6,8-tetrabromocarbazoles are the dominant products in reactions containing both Br- and Cl- [Chen 2018]; beta-estradiol + bromide + H2O2 -> ? + 2 H2O [Undiano 2021]; beta-estradiol + chloride + H2O2 -> ? + 2 H2O [Undiano 2021]; carvacrol + chloride + H2O2 -> ? + 2 H2O [Undiano 2021]; equiline + bromide + H2O2 -> ? + 2 H2O [Undiano 2021]; equiline + chloride + H2O2 -> ? + 2 H2O [Undiano 2021]; estrone + bromide + H2O2 -> ? + 2 H2O [Undiano 2021]; estrone + chloride + H2O2 -> ? + 2 H2O [Undiano 2021]; hesperetin + chloride + H2O2 -> ? + 2 H2O [Undiano 2021]
Natural substrates and products in Leptoxyphium fumago: naringenin + chloride + H2O2 -> ? + 2 H2O [Undiano 2021]; pyrene + chloride + H2O2 -> ? + 2 H2O [Undiano 2021]; thymol + chloride + H2O2 -> ? + 2 H2O [Undiano 2021]
Substrates and products in Leptoxyphium fumago: 2'-deoxyuridine + Br- + H2O2 -> 5-bromo-2'-deoxyuridine + H2O [Itoh 1987]; cytidine + Br- + H2O2 -> 5-bromocytidine + H2O [Itoh 1987]; cytosine + Br- + H2O2 -> ? [Itoh 1987]; guanosine + Br- + H2O2 -> 8-bromoguanosine + H2O [Itoh 1987]; pyrazole + Br- + H2O2 -> 4-bromopyrazole + H2O [Itoh 1987]; pyrazole + Cl- + H2O2 -> 4-chloropyrazole + H2O [Itoh 1987]; pyrazole + I- + H2O2 -> 4-iodopyrazole + H2O [Itoh 1987]; thymine + Br- + H2O2 -> 5-bromo-6-hydroxy-5,6-dihydrothymine + H2O [Itoh 1987]; uracil + Br- + H2O2 -> 5-bromouracil + H2O [Itoh 1987]; uracil + Cl- + H2O2 -> 5-chlorouracil + H2O [Itoh 1987]; uracil + I- + H2O2 -> 5-iodouracil + H2O [Itoh 1987]; Met + Cl- + H2O2 -> ? [Lambeir 1983]; in the absence of organic substrates, chloroperoxidase catalyzes the peroxidation of chloride and bromide ion to molecular chlorine and bromine. However these molecular species are not formed as intermediates in the enzymic halogenation of organic halogen-acceptor substrates [Libby 1982]; thiourea + Cl- + H2O2 -> ? [Libby 1982]; Cl2O2 + H+ -> Cl- + ClO2 + H2O (dismutation) [Shahangian 1981]; ClO2 + H2O -> Cl- + ClO3- + O2 + H+ (dismutation) [Shahangian 1981]; the enzyme also catalyzes the dismutation of chlorine dioxide into chloride, chlorate and oxygen [Shahangian 1981]; monochlorodimedon + Cl- + H2O2 -> dichlorodimedon + H2O [Sae 1979, Hallenberg 1978, Hager 1966, Morris 1966b, Dunford 1987, Yamada 1985, Conesa 2001, Bayramoglu 2010, Li 2014]; H2O2 -> H2O + O2 [Hallenberg 1978]; no reaction with fluoride [Hager 1966]; catalyzes the oxidation iodide to iodine [Hager 1966]; tyrosine + Br- + H2O2 -> monobromotyrosine + dibromotyrosine [Hager 1966]; tyrosine + Br- + H2O2 -> ? [Hager 1966]; tyrosine + Cl- + H2O2 -> monochlorotyrosine + dichlorotyrosine [Hager 1966]; tyrosine + I- + H2O2 -> ? [Hager 1966]; oxidation of phenolics and related compounds with H2O2 [Carmichael 1985]; the enzyme also catalyzes peroxidase and catalase reaction in the absence of halide substrates [Carmichael 1985]; evidence for a sulfur donor axial ligand trans to dioxygen, iron-sulfur bond distance of 2.37 A [Dawson 1986]; trans-3,4-dimethoxycinnamic acid + Br- + H2O2 + H+ -> DL-1,1-dibromo-2-hydroxy-2-(3,4-dimethoxy-5-bromophenyl)ethane + DL-1,1-dibromo-2-hydroxy-2-(3,4-dimethoxyphenyl)ethane + 2-bromo-3-hydroxy-3-(3,4-dimethoxyphenyl)propionic acid + H2O [Yamada 1985]; trans-3,4-dimethoxycinnamic acid + Cl- + H2O2 + H+ -> trans-1-chloro-2-(3,4-dimethoxy-5-chlorophenyl)ethylene + trans-1-chloro-2-(3,4-dimethoxyphenyl)ethylene + DL-1,1-dichloro-2-hydroxy-2-(3,4-dimethoxyphenyl)ethane [Yamada 1985]
Substrates and products in Leptoxyphium fumago: trans-4-hydroxycinnamic acid + Br- + H+ + H2O2 -> trans-1-bromo-2-(4-hydroxyphenyl)ethylene + H2O [Yamada 1985]; trans-4-hydroxycinnamic acid + Cl- + H+ + H2O2 -> trans-1-chloro-2-(4-hydroxyphenyl)ethylene + H2O [Yamada 1985]; trans-4-methoxy-cinnamic acid + Br- + H+ + H2O2 -> 2,3-dihydroxy-3-(4-methoxyphenyl)propionic acid + DL-1,1-dibromo-2-hydroxy-2-(4-methoxyphenyl)ethane + H2O [Yamada 1985]; trans-cinnamic acid + H2O2 + Br- + H+ -> trans-1-bromo-2-phenylethylene + erythro-2-bromo-3-hydroxy-3-phenylpropionic acid + H2O [Yamada 1985]; indole + Cl- + H2O2 -> oxindole + monochloroindole + H2O [Conesa 2001]; indole + H2O2 -> 2-oxindole + H2O [Conesa 2001, Jung 2010, Wang 2011]; oxidation of substituted indoles and sulfides with H2O2 [Conesa 2001]; thioanisole + H2O2 -> methyl-phenyl sulfoxide + ? [Conesa 2001]; 2-methylanthracene + Cl- + H2O2 -> ? [Vazquez-Duhalt 2001]; 7,12-dimethylbenzanthracene + Cl- + H2O2 -> ? [Vazquez-Duhalt 2001]; 7-methylbenzo[a]pyrene + Cl- + H2O2 -> ? [Vazquez-Duhalt 2001]; 9-methylanthracene + Cl- + H2O2 -> ? [Vazquez-Duhalt 2001]; acenaphthene + Cl- + H2O2 -> dichloroacenaphthene + trichloroacenaphthene + H2O [Vazquez-Duhalt 2001]; anthracene + Cl- + H2O2 -> 9,10-dichloroanthracene + H2O [Vazquez-Duhalt 2001]; azulene + Cl- + H2O2 -> ? [Vazquez-Duhalt 2001]; benzo[a]pyrene + Cl- + H2O2 -> ? [Vazquez-Duhalt 2001]; benzo[ghi]perylene + Cl- + H2O2 -> ? [Vazquez-Duhalt 2001]; biphenylene + Cl- + H2O2 -> dichlorobiphenylene + trichlorobiphenylene + H2O [Vazquez-Duhalt 2001]; fluoranthene + Cl- + H2O2 -> ? [Vazquez-Duhalt 2001]; fluorene + Cl- + H2O2 -> dichlorofluorene + H2O [Vazquez-Duhalt 2001]; naphthalene + Cl- + H2O2 -> ? [Vazquez-Duhalt 2001]; perylene + Cl- + H2O2 -> ? [Vazquez-Duhalt 2001]; phenanthrene + Cl- + H2O2 -> chlorophenanthrene + H2O [Vazquez-Duhalt 2001]; pyrene + Cl- + H2O2 -> chloropyrene + dichloropyrene + H2O [Vazquez-Duhalt 2001]; triphenylene + Cl- + H2O2 -> chlorotriphenylene + H2O [Vazquez-Duhalt 2001]; peroxidation of para-substituted phenolic compounds [Casella 1994]; 2-methyl-4-propylcyclopentane-1,3-dione + Cl- + H2O2 -> 2-chloro-2-methyl-4-propylcyclopentane-1,3-dione + H2O (reaction without appreciable stereoselectivity) [Ramakrishnan 1983]; [3.2.0]hept-2-en-6-one + Br- + H2O2 -> (1S,2S,3S,5S)-3-bromo-2-hydroxybicyclo[3.2.0]heptan-6-one + H2O [Ramakrishnan 1983]; 4-chlorophenol + H2O2 -> ? [La Rotta 2002]; 4-chlorophenol + H2O2 + Cl- -> ? [La Rotta 2002]
Substrates and products in Leptoxyphium fumago: 4,6-dimethyldibenzothiophene + Cl- + H2O2 -> ? (the substrate exists as a monomeric and dimeric species in aqueous acetonitrile solutions. Oxidation of dimer substrate is preferred when compared to monomer oxidation) [Torres 2005]; thianthrene + H2O2 + Cl- -> ? [Ayala 2002]; thioanisole + H2O2 + Cl- -> ? [Ayala 2002]; 1,2-dihydronaphthalene + tert-butyl hydroperoxide -> (1R,2R)-dihydroxytetrahydronaphthalene + ? [Sanfilippo 2004]; thioanisole + H2O2 -> methyl phenyl sulfoxide + H2O [Spreti 2004]; Boc-D-methionine-methyl ester + H2O2 -> Boc-D-methionine-methyl ester sulfoxide + H2O [Holland 2002]; Boc-L-methionine-methyl ester + H2O2 -> Boc-L-methionine-methyl ester (RS)-sulfoxide + H2O [Holland 2002]; no reaction with N-acetyl-L-methionine, N-methoxycarbonyl-L-methionine, N-phthaloyl-L-methionine [Holland 2002]; N-acetyl-L-methionine-methyl ester + H2O2 -> N-acetyl-L-methionine-methyl ester (RS)-sulfoxide [Holland 2002]; N-chloroacetyl-L-methionine-methyl ester + H2O2 -> N-chloroacetyl-L-methionine-methyl ester (RS)-sulfoxide + H2O [Holland 2002]; N-formyl-L-methionine-methyl ester + H2O2 -> N-formyl-L-methionine-methyl ester (RS)-sulfoxide + H2O [Holland 2002]; N-methoxycarbonyl-D-ethionine-methyl ester + H2O2 -> N-methoxycarbonyl-D-ethionine-methyl ester (RS)-sulfoxide + H2O [Holland 2002]; N-methoxycarbonyl-D-methionine-ethyl ester + H2O2 -> N-methoxycarbonyl-D-methionine-ethyl ester (RS)-sulfoxide + H2O [Holland 2002]; N-methoxycarbonyl-D-methionine-methyl ester + H2O2 -> N-methoxycarbonyl-D-methionine-methyl ester (RS)-sulfoxide + H2O [Holland 2002]; N-methoxycarbonyl-D-methionine-n-butyl ester + H2O2 -> N-methoxycarbonyl-D-methionine-n-butyl ester (RS)-sulfoxide + H2O [Holland 2002]; N-methoxycarbonyl-D-methionine-n-propyl ester + H2O2 -> N-methoxycarbonyl-D-methionine-n-propyl ester (RS)-sulfoxide + H2O [Holland 2002]; N-methoxycarbonyl-L-ethionine-ethyl ester + H2O2 -> N-methoxycarbonyl-L-ethionine-ethyl ester (RS)-sulfoxide + H2O [Holland 2002]; N-methoxycarbonyl-L-ethionine-methyl ester + H2O2 -> N-methoxycarbonyl-L-ethionine-methyl ester (RS)-sulfoxide + H2O [Holland 2002]; N-methoxycarbonyl-L-methionine-ethyl ester + H2O2 -> N-methoxycarbonyl-L-methionine-ethyl ester (RS)-sulfoxide + H2O [Holland 2002]; N-methoxycarbonyl-L-methionine-methyl ester + H2O2 -> N-methoxycarbonyl-L-methionine-methyl ester (RS)-sulfoxide + H2O [Holland 2002]; N-methoxycarbonyl-L-methionine-n-butyl ester + H2O2 -> N-methoxycarbonyl-L-methionine-n-butyl ester (RS)-sulfoxide + H2O [Holland 2002]
Substrates and products in Leptoxyphium fumago: N-methoxycarbonyl-L-methionine-n-pentyl ester + H2O2 -> N-methoxycarbonyl-L-methionine-n-pentyl ester (RS)-sulfoxide + H2O [Holland 2002]; N-methoxycarbonyl-L-methionine-n-propyl ester + H2O2 -> N-methoxycarbonyl-L-methionine-n-propyl ester (RS)-sulfoxide + H2O [Holland 2002]; H2O2 + methylene blue -> oxidized methylene blue + H2O [Yi 2003]; monochlorodimedone + Cl- + H2O2 -> dichlorodimedone + H2O [Yi 2003, Petri 2004, Speicher 2003, Ayala 2011, Getrey 2014]; p-nitrostyrene + H2O2 -> p-nitrostyrene oxide + H2O [Yi 2003]; styrene + H2O2 -> ? (native enzyme is conjugated with polystyrene to form a surfactant-like structure that self assembled at oil-water interfaces. The interface-assembly of the enzyme improves the overall catalytic efficiency as compared to traditional biphasic reactions with enzymes contained in bulk aqueous phase. The interfacial placement of the enzyme can suppress unwanted side reactions including the hydrolysis of the styrene epoxide product) [Zhu 2005]; (1R,2S)-(+)-2-benzylcyclopropylmethanol + tert-butyl hydroperoxide -> (1S,2R)-(+)-2-benzyl-1-formylcyclopropane + ? [Hu 2002]; (1R,2S)-(+)-2-ethylcyclopropylmethanol + tert-butyl hydroperoxide -> (1S,2R)-(-)-2-ethyl-1-formylcyclopropane + ? [Hu 2002]; (1R,2S)-(+)-2-methylcyclopropanemethanol + tert-butyl hydroperoxide -> (1S,2R)-(-)-2-methyl-1-formylcyclopropane + ? [Hu 2002]; (1R,2S)-(+)-2-propylcyclopropylmethanol + tert-butyl hydroperoxide -> (1S,2R)-(-)-1-formyl-2-propylcyclopropane + ? [Hu 2002]; (1R,2S)-(-)-2-acetoxymethylcyclopropylmethanol + tert-butyl hydroperoxide -> (1S,2R)-2-acetoxymethyl-1-formylcyclopropane + ? [Hu 2002]; cis-2-phenylcyclopropylmethanol + tert-butyl hydroperoxide -> ? [Hu 2002]; trans-2-phenylcyclopropylmethanol + tert-butyl hydroperoxide -> ? (formation of the aldehyde with poor enantioselectivity) [Hu 2002]; [2-(2-bromoethyl)cyclopropyl]methanol + tert-butyl hydroperoxide -> 2-(2-bromoethyl)cyclopropanecarbaldehyde + ? [Hu 2002]; [2-(3-bromopropyl)cyclopropyl]methanol + tert-butyl hydroperoxide -> 2-(3-bromopropyl)cyclopropanecarbaldehyde + ? [Hu 2002]; [2-(hydroxymethyl)cyclopropyl]methyl acetate + tert-butyl hydroperoxide -> (2-formylcyclopropyl)methyl acetate + ? [Hu 2002]; isoplagiochin C + Cl- + H2O2 -> ? (incorporation of 1-6 chlorine atoms) [Speicher 2003]; monochlorodimedone + Br- + H2O2 -> monobromo-monochlorodimedone + H2O [Speicher 2003]; (1R,2S)-cyclohexa-3,5-diene-1,2-diyl diacetate + tert-butyl hydroperoxide -> (1S,2S,3S,6S)-7-oxabicyclo[4.1.0]hept-4-ene-2,3-diyl diacetate + (1R,2S,5R,6S)-5,6-dihydroxycyclohex-3-ene-1,2-diyl diacetate + ? [Sanfilippo 2002]

Enzyme: EC 1.11.1.10: chloride peroxidase.
Synonyms: CCPO, Chloride peroxidase, chloroperoxidase, choroperoxidase, CPO, CPO-I, CPO2, heme-thiolate chloroperoxidase, peroxidase, chloride, Vanadium chloride peroxidase, vCPO
BRENDA pathways: methane metabolism; non-pathway related
KEGG pathways: Biosynthesis of secondary metabolites; Glyoxylate and dicarboxylate metabolism
MetaCyc pathways: methanol oxidation to formaldehyde IV; reactive oxygen species degradation; superoxide radicals degradation
Protein in Leptoxyphium fumago: studied in [Itoh 1987, Sono 1985, Hashimoto 1984, Lambeir 1983, Libby 1982, Shahangian 1981, Sae 1979, Hallenberg 1978, Morris 1966a, Hager 1966, Morris 1966b, Carmichael 1985, Dunford 1987, Fang 1986, Dawson 1986, Yamada 1985, Gonzalez-Vergara 1985, Conesa 2001, Vazquez-Duhalt 2001, Casella 1994, Ramakrishnan 1983, La Rotta 2002, Torres 2005, Ayala 2002, Toti 2005]; studied in [Sanfilippo 2004, Spreti 2004, Holland 2002, Yi 2003, Zhu 2005, Petri 2004, Hu 2002, Speicher 2003, Sanfilippo 2002, Bougioukou 2002, Hofrichter 2006, Kaup 2007, Bhakta 2005, Osborne 2006, Kuehnel 2006, Narayanan 2007, Toti 2006, Stone 2006, Kuehnel 2007, Chiappe 2006, Denisov 2007, Bayramoglu 2008, Manoj 2008, Murphy 2007, Zhi 2007]; studied in [Longoria 2008, Aguila 2008, Osborne 2007, Grey 2008, Gebicka 2007, Perez 2009, Longoria 2010, Aburto 2008, Lindborg 2009, Gruia 2008, Zhang 2009, Diaz-Diaz 2009, Tzialla 2008, Roberge 2009, Lai 2009a, Chen 2008, Lai 2009b, Bayramoglu 2010, Jung 2010, Ayala 2011, Wang 2011, Diaz-Diaz 2010, de Hoog 2009, Andrew 2011, Popiel 2013]; studied in [Pesic 2012, Morozov 2012, Zhang 2016, Pesic 2014, Masdeu 2016]; ATCC 16373 [Zhang 2013]; synonym Leptoxyphium fumago [Buchhaupt 2011]; CPO (P04963) [Li 2014, Liu 2014, Getrey 2014]; A0A0A7RMU1 (isoform CPO2) [Buchhaupt 2015]; CPO (P04963) (Caldariomyces fumago) [Garcia-Embid 2018, Gao 2019, Zhu 2021, Wang 2019, Chen 2018, Thiel 2018, He 2019, Ghorbani Sangoli 2020, Ghorbani 2021, Chatfield 2018, Undiano 2021]

References:
[Itoh 1987] Itoh, N.; Izumi, Y.; Yamada, H. Haloperoxidase-catalyzed halogenation of nitrogen-containing aromatic heterocycles represented by nucleic bases (1987), Biochemistry, 26, 282-289.
[Sono 1985] Sono, M.; Smith Eble, K.; Dawson, J.H.; Hager, L.P. Preparation and properties of ferrous chloroperoxidase complexes with dioxygen, nitric oxide, and an alkyl isocyanide. Spectroscopic dissimilarities between the oxygenated forms of chloroperoxidase and cytochrome P-450 (1985), J. Biol. Chem., 260, 15530-15535.
[Hashimoto 1984] Hashimoto, A.; Pickard, M.A. Chloroperoxidases from Caldariomyces (= Leptoxyphium) cultures: glycoprotein with variable carbohydrate content and isoenzymic forms (1984), J. Gen. Microbiol., 130, 2051-2058.
[Lambeir 1983] Lambeir, A.M.; Dunford, H.B. A kinetic and spectral study of the alkaline transitions of chloroperoxidase (1983), Arch. Biochem. Biophys., 220, 549-556.
[Libby 1982] Libby, R.D.; Thomas, J.A.; Kaiser, L.W.; Hager, L.P. Chloroperoxidase halogenation reactions. Chemical versus enzymic halogenating intermediates (1982), J. Biol. Chem., 257, 5030-5037.
[Shahangian 1981] Shahangian, S.; Hager, L.P. The reaction of chloroperoxidase with chlorite and chlorine dioxide (1981), J. Biol. Chem., 256, 6034-6040.
[Sae 1979] Sae, A.S.W.; Cunningham, B.A. Isolation and properties of chloroperoxidase isozymes (1979), Phytochemistry, 18, 1785-1787.
[Hallenberg 1978] Hallenberg, P.F.; Hager, L.P. Purification of chloroperoxidase from Caldariomyces fumago (1978), Methods Enzymol., 52, 521-529.
[Morris 1966a] Morris, D.R.; Hager, L.P. Chloroperoxidase. I. Isolation and properties of the crystalline glycoprotein (1966), J. Biol. Chem., 241, 1763-1768.
[Hager 1966] Hager, L.P.; Morris, D.R.; Brown, F.S.; Eberwein, H. Chloroperoxidase. II. Utilization of halogen anions (1966), J. Biol. Chem., 241, 1769-1777.
[Morris 1966b] Morris, D.R.; Hager, L.P. Mechanism of the inhibition of enzymatic halogenation by antithyroid agents (1966), J. Biol. Chem., 241, 3582-3589.
[Carmichael 1985] Carmichael, R.; Fedorak, P.M.; Pickard, M.A. Oxidation of phenols by chloroperoxidase (1985), Biotechnol. Lett., 7, 289-294.
[Dunford 1987] Dunford, H.B.; Lambeir, A.M.; Kashem, M.A.; Pickard, M. On the mechanism of chlorination by chloroperoxidase (1987), Arch. Biochem. Biophys., 252, 292-302.
[Fang 1986] Fang, G.H.; Kenigsberg, P.; Axley, M.J.; Nuell, M.; Hager, L.P. Cloning and sequencing of chloroperoxidase cDNA (1986), Nucleic Acids Res., 14, 8061-8071.
[Dawson 1986] Dawson, J.H.; Kau, L.S.; Penner-Hahn, J.E.; Sono, M.; Smith Eble, K.; Bruce, G.S.; Hager, L.P.; Hodgson, K.O. Oxygenated cytochrome P-450-CAM and chloroperoxidase: direct evidence for sulfur donor ligation trans to dioxygen and structural characterization using EXAFS spectroscopy (1986), J. Am. Chem. Soc., 108, 8114-8116.
[Yamada 1985] Yamada, H.; Itoh, N.; Izumi, Y. Chloroperoxidase-catalyzed halogenation of trans-cinnamic acid and its derivatives (1985), J. Biol. Chem., 260, 11962-11969.
[Gonzalez-Vergara 1985] Gonzalez-Vergara, E.; Ales, D.C.; Goff, H.M. A simple, rapid, high yield isolation and purification procedure for chloroperoxidase isoenzymes (1985), Prep. Biochem., 15, 335-348.
[Conesa 2001] Conesa, A.; Van de Velde, F.; Van Rantwijk, F.; Sheldon, R.A.; Van den Hondel, C.A.M.J.J.; Punt, P.J. Expression of the Caldariomyces fumago chloroperoxidase in Aspergillus niger and characterization of the recombinant enzyme (2001), J. Biol. Chem., 276, 17635-17640.
[Vazquez-Duhalt 2001] Vazquez-Duhalt, R.; Ayala, M.; Marquez-Rocha, F.J. Biocatalytic chlorination of aromatic hydrocarbons by chloroperoxidase of Caldariomyces fumago (2001), Phytochemistry, 58, 929-933.
[Casella 1994] Casella, L.; Poli, S.; Gullotti, M.; Selvaggini, C.; Beringhelli, T.; Marchesini, A. The chloroperoxidase-catalyzed oxidation of phenols. Mechanism, selectivity, and characterization of enzyme-substrate complexes (1994), Biochemistry, 33, 6377-6386.
[Ramakrishnan 1983] Ramakrishnan, K.; Oppenhiuzen, M.E.; Saunders, S.; Fisher, J. Stereoselectivity of chloroperoxidase-dependent halogenation (1983), Biochemistry, 22, 3271-3277.
[La Rotta 2002] La Rotta, C.E.; Bon, E.P. 4-chlorophenol degradation by chloroperoxidase from Caldariomyces fumago: formation of insoluble products (2002), Appl. Biochem. Biotechnol., 98-100, 191-203.
[Torres 2005] Torres, E.; Aburto, J. Chloroperoxidase-catalyzed oxidation of 4,6-dimethyldibenzothiophene as dimer complexes: evidence for kinetic cooperativity (2005), Arch. Biochem. Biophys., 437, 224-232.
[Ayala 2002] Ayala, M.; Horjales, E.; Pickard, M.A.; Vazquez-Duhalt, R. Cross-linked crystals of chloroperoxidase (2002), Biochem. Biophys. Res. Commun., 295, 828-831.
[Toti 2005] Toti, P.; Petri, A.; Gambicorti, T.; Osman, A.M.; Bauer, C. Kinetic and stability studies on the chloroperoxidase complexes in presence of tert-butyl hydroperoxide (2005), Biophys. Chem., 113, 105-113.
[Sanfilippo 2004] Sanfilippo, C.; D'Antona, N.; Nicolosi, G. Chloroperoxidase from Caldariomyces fumago is active in the presence of an ionic liquid as co-solvent (2004), Biotechnol. Lett., 26, 1815-1819.
[Spreti 2004] Spreti, N.; Germani, R.; Incani, A.; Savelli, G. Stabilization of chloroperoxidase by polyethylene glycols in aqueous media: kinetic studies and synthetic applications (2004), Biotechnol. Prog., 20, 96-101.
[Holland 2002] Holland, H.L.; Brown, F.M.; Lozada, D.; Mayne, B.; Szerminski, W.R.; van Vliet, A.J. Chloroperoxidase-catalyzed oxidation of methionine derivatives (2002), Can. J. Chem., 80, 633-639.
[Yi 2003] Yi, X.; Conesa, A.; Punt, P.J.; Hager, L.P. Examining the role of glutamic acid 183 in chloroperoxidase catalysis (2003), J. Biol. Chem., 278, 13855-13859.
[Zhu 2005] Zhu, G.; Wang, P. Novel interface-binding chloroperoxidase for interfacial epoxidation of styrene (2005), J. Biotechnol., 117, 195-202.
[Petri 2004] Petri, A.; Gambicorti, T.; Salvadori, P. Covalent immobilization of chloroperoxidase on silica gel and properties of the immobilized biocatalyst (2004), J. Mol. Catal. B, 27, 103-106.
[Hu 2002] Hu, S.; Dordick, J.S. Highly enantioselective oxidation of cis-cyclopropylmethanols to corresponding aldehydes catalyzed by chloroperoxidase (2002), J. Org. Chem., 67, 314-317.
[Speicher 2003] Speicher, A.; Heisel, R.; Kolz, J. First detection of a chloroperoxidase in bryophytes (2003), Phytochemistry, 62, 679-682.
[Sanfilippo 2002] Sanfilippo, C.; Nicolosi, G. Catalytic behavior of chloroperoxidase from Caldariomyces fumago in the oxidation of cyclic conjugated dienes (2002), Tetrahedron, 13, 1889-1892.
[Bougioukou 2002] Bougioukou, D.J.; Smonou, I. Chloroperoxidase-catalyzed oxidation of conjugated dienoic esters (2002), Tetrahedron Lett., 43, 339-342.
[Hofrichter 2006] Hofrichter, M.; Ullrich, R. Heme-thiolate haloperoxidases: versatile biocatalysts with biotechnological and environmental significance (2006), Appl. Microbiol. Biotechnol., 71, 276-288.
[Kaup 2007] Kaup, B.A.; Piantini, U.; Wuest, M.; Schrader, J. Monoterpenes as novel substrates for oxidation and halo-hydroxylation with chloroperoxidase from Caldariomyces fumago (2007), Appl. Microbiol. Biotechnol., 73, 1087-1096.
[Bhakta 2005] Bhakta, M.N.; Wimalasena, K. A mechanistic comparison between cytochrome P450- and chloroperoxidase-catalyzed N-dealkylation of N,N-dialkyl anilines (2005), Eur. J. Org. Chem., (2005), 4801-4805.
[Osborne 2006] Osborne, R.L.; Raner, G.M.; Hager, L.P.; Dawson, J.H. C. fumago chloroperoxidase is also a dehaloperoxidase: oxidative dehalogenation of halophenols (2006), J. Am. Chem. Soc., 128, 1036-1037.
[Kuehnel 2006] Kuehnel, K.; Blankenfeldt, W.; Terner, J.; Schlichting, I. Crystal structures of chloroperoxidase with its bound substrates and complexed with formate, acetate, and nitrate (2006), J. Biol. Chem., 281, 23990-23998.
[Narayanan 2007] Narayanan, R.; Zhu, G.; Wang, P. Stabilization of interface-binding chloroperoxidase for interfacial biotransformation (2007), J. Biotechnol., 128, 86-92.
[Toti 2006] Toti, P.; Petri, A.; Gambicorti, T.; Osman, A.M.; Bauer, C. Inactivation studies on native and silica gel non-homogeneous immobilized chloroperoxidase (2006), J. Mol. Catal. B, 38, 65-72.
[Stone 2006] Stone, K.L.; Behan, R.K.; Green, M.T. Resonance Raman spectroscopy of chloroperoxidase compound II provides direct evidence for the existence of an iron(IV)-hydroxide (2006), Proc. Natl. Acad. Sci. USA, 103, 12307-12310.
[Kuehnel 2007] Kuehnel, K.; Derat, E.; Terner, J.; Shaik, S.; Schlichting, I. Structure and quantum chemical characterization of chloroperoxidase compound 0, a common reaction intermediate of diverse heme enzymes (2007), Proc. Natl. Acad. Sci. USA, 104, 99-104.
[Chiappe 2006] Chiappe, C.; Neri, L.; Pieraccini, D. Application of hydrophilic ionic liquids as co-solvents in chloroperoxidase catalyzed oxidations (2006), Tetrahedron Lett., 47, 5089-5093.
[Denisov 2007] Denisov, I.G.; Dawson, J.H.; Hager, L.P.; Sligar, S.G. The ferric-hydroperoxo complex of chloroperoxidase (2007), Biochem. Biophys. Res. Commun., 363, 954-958.
[Bayramoglu 2008] Bayramoglu, G.; Kiralp, S.; Yilmaz, M.; Toppare, L.; Arica, M.Y. Covalent immobilization of chloroperoxidase onto magnetic beads: Catalytic properties and stability (2008), Biochem. Eng. J., 38, 180-188.
[Manoj 2008] Manoj, K.M.; Hager, L.P. Chloroperoxidase, a janus enzyme (2008), Biochemistry, 47, 2997-3003.
[Murphy 2007] Murphy, C.D. Fluorophenol oxidation by a fungal chloroperoxidase (2007), Biotechnol. Lett., 29, 45-49.
[Zhi 2007] Zhi, L.; Jiang, Y.; Wang, Y.; Hu, M.; Li, S.; Ma, Y. Effects of additives on the thermostability of chloroperoxidase (2007), Biotechnol. Prog., 23, 729-733.
[Longoria 2008] Longoria, A.; Tinoco, R.; Vazquez-Duhalt, R. Chloroperoxidase-mediated transformation of highly halogenated monoaromatic compounds (2008), Chemosphere, 72, 485-490.
[Aguila 2008] Aguila, S.; Vazquez-Duhalt, R.; Tinoco, R.; Rivera, M.; Pecchi, G.; Alderete, J.B. Stereoselective oxidation of R-(+)-limonene by chloroperoxidase from Caldariomyces fumago (2008), Green Chem., 10, 647-653.
[Osborne 2007] Osborne, R.L.; Coggins, M.K.; Terner, J.; Dawson, J.H. Caldariomyces fumago chloroperoxidase catalyzes the oxidative dehalogenation of chlorophenols by a mechanism involving two one-electron steps (2007), J. Am. Chem. Soc., 129, 14838-14839.
[Grey 2008] Grey, C.E.; Rundbaeck, F.; Adlercreutz, P. Improved operational stability of chloroperoxidase through use of antioxidants (2008), J. Biotechnol., 135, 196-201.
[Gebicka 2007] Gebicka, L.; Didik, J. Kinetic studies of the reaction of heme-thiolate enzyme chloroperoxidase with peroxynitrite (2007), J. Inorg. Biochem., 101, 159-164.
[Perez 2009] Perez, D.; Van Rantwijk, F.; Sheldon, R. Cross-linked enzyme aggregates of chloroperoxidase: synthesis, optimization and characterization (2009), Adv. Synth. Catal., 351, 2133-2139.
[Longoria 2010] Longoria, A.M.; Hu, H.; Vazquez-Duhalt, R. Enzymatic synthesis of semiconductor polymers by chloroperoxidase of Caldariomyces fumago (2010), Appl. Biochem. Biotechnol., 162, 927-934.
[Aburto 2008] Aburto, J.; Correa-Basurto, J.; Torres, E. Atypical kinetic behavior of chloroperoxidase-mediated oxidative halogenation of polycyclic aromatic hydrocarbons (2008), Arch. Biochem. Biophys., 480, 33-40.
[Lindborg 2009] Lindborg, J.; Tanskanen, A.; Kanerva, L. Chemoselective chloroperoxidase-catalyzed oxidation of hexen-1-ols (2009), Biocatal. Biotransform., 27, 204-210.
[Gruia 2008] Gruia, F.; Ionascu, D.; Kubo, M.; Ye, X.; Dawson, J.; Osborne, R.L.; Sligar, S.G.; Denisov, I.; Das, A.; Poulos, T.L.; Terner, J.; Champion, P.M. Low-frequency dynamics of Caldariomyces fumago chloroperoxidase probed by femtosecond coherence spectroscopy (2008), Biochemistry, 47, 5156-5167.
[Zhang 2009] Zhang, L.H.; Bai, C.H.; Wang, Y.S.; Jiang, Y.C.; Hu, M.C.; Li, S.N.; Zhai, Q.G. Improvement of chloroperoxidase stability by covalent immobilization on chitosan membranes (2009), Biotechnol. Lett., 31, 1269-1272.
[Diaz-Diaz 2009] Diaz-Diaz, G.; Bianco-Lopez, M.; Lobo-Castanon, M.; Miranda-Ordieres, A.; Tunon-Blanco, P. Chloroperoxidase modified electrode for amperometric determination of 2,4,6-trichlorophenol (2009), Electroanalysis, 21, 1348-1353.
[Tzialla 2008] Tzialla, A.; Kalogeris, E.; Gournis, D.; Sanakis, Y.; Stamatis, H. Enhanced catalytic performance and stability of chloroperoxidase from Caldariomyces fumago in surfactant free ternary water-organic solvent systems (2008), J. Mol. Catal. B, 51, 24-35.
[Roberge 2009] Roberge, C.; Amos, D.; Pollard, D.; Devine, P. Preparation and application of cross-linked aggregates of chloroperoxidase with enhanced hydrogen peroxide tolerance (2009), J. Mol. Catal. B, 56, 41-45.
[Lai 2009a] Lai, W.; Chen, H.; Cho, K.B.; Shaik, S. Effects of Substrate, Protein Environment, and Proximal Ligand Mutation on Compound I and Compound 0 of Chloroperoxidase (2009), J. Phys. Chem. A, 113, 11763-11771.
[Chen 2008] Chen, H.; Hirao, H.; Derat, E.; Schlichting, I.; Shaik, S. Quantum mechanical/molecular mechanical study on the mechanisms of compound I formation in the catalytic cycle of chloroperoxidase: an overview on heme enzymes (2008), J. Phys. Chem. B, 112, 9490-9500.
[Lai 2009b] Lai, W.; Chen, H.; Shaik, S. What kinds of ferryl species exist for compound II of chloroperoxidase? A dialog of theory with experiment (2009), J. Phys. Chem. B, 113, 7912-7917.
[Bayramoglu 2010] Bayramoglu, G.; Altintas, B.; Yilmaz, M.; Arica, M.Y. Immobilization of chloroperoxidase onto highly hydrophilic polyethylene chains via bio-conjugation: Catalytic properties and stabilities (2010), Bioresour. Technol., 102, 475-482.
[Jung 2010] Jung, D.; Streb, C.; Hartmann, M. Covalent anchoring of chloroperoxidase and glucose oxidase on the mesoporous molecular sieve SBA-15 (2010), Int. J. Mol. Sci., 11, 762-778.
[Ayala 2011] Ayala, M.; Batista, C.V.; Vazquez-Duhalt, R. Heme destruction, the main molecular event during the peroxide-mediated inactivation of chloroperoxidase from Caldariomyces fumago (2011), J. Biol. Inorg. Chem., 16, 63-68.
[Wang 2011] Wang, Y.; Wu, J.; Ru, X.; Jiang, Y.; Hu, M.; Li, S.; Zhai, Q. Catalytic performance and thermostability of chloroperoxidase in reverse micelle: achievement of a catalytically favorable enzyme conformation (2011), J. Ind. Microbiol. Biotechnol., 38, 717-724.
[Diaz-Diaz 2010] Diaz-Diaz, G.; Blanco-Lopez, M.; Lobo-Castanon, M.; Miranda-Ordieres, A.; Tunon-Blanco, P. Kinetic study of the oxidative dehalogenation of 2,4,6-trichlorophenol catalyzed by chloroperoxidase (2010), J. Mol. Catal. B, 66, 332-336.
[de Hoog 2009] de Hoog, H.M.; Nallani, M.; Cornelissen, J.J.; Rowan, A.E.; Nolte, R.J.; Arends, I.W. Biocatalytic oxidation by chloroperoxidase from Caldariomyces fumago in polymersome nanoreactors (2009), Org. Biomol. Chem., 7, 4604-4610.
[Andrew 2011] Andrew, D.; Hager, L.; Manoj, K.M. The intriguing enhancement of chloroperoxidase mediated one-electron oxidations by azide, a known active-site ligand (2011), Biochem. Biophys. Res. Commun., 415, 646-649.
[Zhang 2013] Zhang, R.; He, Q.; Chatfield, D.; Wang, X. Paramagnetic nuclear magnetic resonance relaxation and molecular mechanics studies of the chloroperoxidase-indole complex: Insights into the mechanism of chloroperoxidase-catalyzed regioselective oxidation of indole (2013), Biochemistry, 52, 3688-3701.
[Buchhaupt 2011] Buchhaupt, M.; Ehrich, K.; Huettmann, S.; Guder, J.; Schrader, J. Over-expression of chloroperoxidase in Caldariomyces fumago (2011), Biotechnol. Lett., 33, 2225-2231.
[Popiel 2013] Popiel, S.; Nawala, J. Detoxification of sulfur mustard by enzyme-catalyzed oxidation using chloroperoxidase (2013), Enzyme Microb. Technol., 53, 295-301.
[Pesic 2012] Pesic, M.; Lopez, C.; Alvaro, G.; Lopez-Santin, J. A novel immobilized chloroperoxidase biocatalyst with improved stability for the oxidation of amino alcohols to amino aldehydes (2012), J. Mol. Catal. B, 84, 144-151.
[Morozov 2012] Morozov, A.N.; Chatfield, D.C. Chloroperoxidase-catalyzed epoxidation of cis-beta-methylstyrene: distal pocket flexibility tunes catalytic reactivity (2012), J. Phys. Chem. B, 116, 12905-12914.
[Li 2014] Li, H.; Gao, J.; Wang, L.; Li, X.; Jiang, Y.; Hu, M.; Li, S.; Zhai, Q. Promotion of activity and thermal stability of chloroperoxidase by trace amount of metal ions (M2+/M3+) (2014), Appl. Biochem. Biotechnol., 172, 2338-2347 .
[Zhang 2016] Zhang, R.; He, Q.; Huang, Y.; Wang, X. Spectroscopic and QM/MM investigations of chloroperoxidase catalyzed degradation of orange G (2016), Arch. Biochem. Biophys., 596, 1-9 .
[Liu 2014] Liu, L.; Zhang, J.; Tan, Y.; Jiang, Y.; Hu, M.; Li, S.; Zhai, Q. Rapid decolorization of anthraquinone and triphenylmethane dye using chloroperoxidase Catalytic mechanism, analysis of products and degradation route (2014), Chem. Eng. J., 244, 9-18 .
[Getrey 2014] Getrey, L.; Krieg, T.; Hollmann, F.; Schrader, J.; Holtmann, D. Enzymatic halogenation of the phenolic monoterpenes thymol and carvacrol with chloroperoxidase (2014), Green Chem., 16, 1104-1108 .
[Buchhaupt 2015] Buchhaupt, M.; Huettmann, S.; Sachs, C.C.; Bormann, S.; Hannappel, A.; Schrader, J. Caldariomyces fumago DSM1256 contains two chloroperoxidase genes, both encoding secreted and active enzymes (2015), J. Mol. Microbiol. Biotechnol., 25, 237-243 .
[Pesic 2014] Pesic, M.; Bozic, N.; Lopez, C.; Loncar, N.; Alvaro, G.; Vujcic, Z. Chemical modification of chloroperoxidase for enhanced stability and activity (2014), Process Biochem., 49, 1472-1479 .
[Masdeu 2016] Masdeu, G.; Perez-Trujillo, M.; Lopez-Santin, J.; Alvaro, G. Chloroperoxidase-catalyzed amino alcohol oxidation Substrate specificity and novel strategy for the synthesis of N-Cbz-3-aminopropanal (2016), Process Biochem., 51, 1204-1211 .
[Garcia-Embid 2018] Garcia-Embid, S.; Di Renzo, F.; De Matteis, L.; Spreti, N.; M. de la Fuente, J. Magnetic separation and high reusability of chloroperoxidase entrapped in multi polysaccharide micro-supports (2018), Appl. Catal. B, 560, 94-102 .
[Gao 2019] Gao, F.; Guo, Y.; Fan, X.; Hu, M.; Li, S.; Zhai, Q.; Jiang, Y.; Wang, X. Enhancing the catalytic performance of chloroperoxidase by co-immobilization with glucose oxidase on magnetic graphene oxide (2019), Biochem. Eng. J., 143, 101-109 .
[Zhu 2021] Zhu, X.; Fan, X.; Wang, Y.; Zhai, Q.; Hu, M.; Li, S.; Jiang, Y. Amino modified magnetic halloysite nanotube supporting chloroperoxidase immobilization enhanced stability, reusability, and efficient degradation of pesticide residue in wastewater (2021), Bioprocess Biosyst. Eng., 44, 483-493 .
[Wang 2019] Wang, K.; Huang, X.; Lin, K. Multiple catalytic roles of chloroperoxidase in the transformation of phenol products and pathways (2019), Ecotoxicol. Environ. Saf., 179, 96-103 .
[Chen 2018] Chen, Y.; Lin, K.; Chen, D.; Wang, K.; Zhou, W.; Wu, Y.; Huang, X. Formation of environmentally relevant polyhalogenated carbazoles from chloroperoxidase-catalyzed halogenation of carbazole (2018), Environ. Pollut., 232, 264-273 .
[Thiel 2018] Thiel, D.; Blume, F.; Jaeger, C.; Deska, J. Chloroperoxidase-Catalyzed Achmatowicz Rearrangements (2018), Eur. J. Org. Chem., 2018, 2717-2725 .
[He 2019] He, J.; Zhang, Y.; Yuan, Q.; Liang, H. Catalytic activity and application of immobilized chloroperoxidase by biometric magnetic nanoparticles (2019), Ind. Eng. Chem. Res., 58, 3555-3560 .
[Ghorbani Sangoli 2020] Ghorbani Sangoli, M.; Housaindokht, M.R.; Bozorgmehr, M.R. Effects of the deglycosylation on the structure and activity of chloroperoxidase molecular dynamics simulation approach (2020), J. Mol. Graph. Model., 97, 107570 .
[Ghorbani 2021] Ghorbani, S.; Housaindokht, M.; Bozorgmehr, M. Investigating the effect of 1-butyl-3-methylimidazolium bromide and 1-butyl-3-methylimidazolium methyl sulfate ionic liquids on structure and function of chloroproxidase by molecular dynamics simulation (2021), J. Mol. Liq., 332, 115850 .
[Chatfield 2018] Chatfield, D.C.; Morozov, A.N. Proximal pocket controls alkene oxidation selectivity of cytochrome P450 and chloroperoxidase toward small, nonpolar substrates (2018), J. Phys. Chem. B, 122, 7828-7838 .
[Undiano 2021] Undiano, E.; Roman, R.; Miranda-Molina, A.; Ayala, M. Halogenation of estrogens catalysed by a fungal chloroperoxidase (2021), Nat. Prod. Res., FEHLT, 0000 .